MicroRNA-126 inhibits colon cancer cell proliferation and invasion by targeting the chemokine (C-X-C motif) receptor 4 and Ras homolog gene family, member A, signaling pathway
MicroRNA-126 inhibits colon cancer cell proliferation and invasion by targeting the chemokine (C-X-C motif) receptor 4 and Ras homolog gene family, member A, signaling pathway. Wei Yuan, et al. Oncotarget. 2016 Sep 13;7(37):60230-60244. PMC5312381, F7

Rho GDP-dissociation inhibitors (RhoGDIs) are important regulators of the Rho family of small GTPases. RhoGDIs can prevent RhoA activation by inhibiting GDP dissociation from RhoA. RhoGEFs activate RhoA, and ARHGAP5 can negatively regulate RhoA. PAK, PKN, ROCK, and PI3K are downstream effectors of RhoA signaling. MiR-126 inhibits cell proliferation and migration via its regulation of the CXCR4/Gα13/RhoA signaling axis in colon cancer pathology.

Automatic matches of the figure's words to Homo sapiens gene names (unchecked): CXCR4, RHOA, ARHGAP5
